# Saruplase (INN)
KEGG drug D09206
Also called: Prourokinase (enzyme activating) (human clone pUK4/pUK18), nonglycosylated

[Properties]
- Formula: C2031H3121N585O601S31
- Exact mass: 46313.2981
- Mol weight: 46343.16

[Efficacy]
- Thrombolytic, Urokinase plasminogen activator (u-PA)

[Class]
- Blood modifier agent
- DG01950  Antithrombotic agent
- DG01707  Fibrinolytic
- DG01701  Urokinase-type plasminogen activator

[Classification]
- Anatomical Therapeutic Chemical (ATC) classification > B BLOOD AND BLOOD FORMING ORGANS > B01 ANTITHROMBOTIC AGENTS > B01A ANTITHROMBOTIC AGENTS > B01AD Enzymes > B01AD08 Saruplase
- Drug groups > Blood modifier agent > DG01950  Antithrombotic agent > DG01707  Fibrinolytic > DG01701  Urokinase-type plasminogen activator

[Comment]
- urokinase plasminogen activator (u-PA) [EC:3.4.21.73]
- ATC code: B01AD08

[Cross-references]
- CAS: 99149-95-8
- PubChem: 96025886
